MK 0591
Oryctolagus cuniculus, Comparative Toxicogenomics Database, MeSH C078266

MK 0591 results in decreased susceptibility to protein:
- FPR1 (PMID 10477617)

Interactions in context:
- MK 0591 inhibits the reaction [FPR1 protein results in increased abundance of Leukotriene B4] (PMID 10477617)
